pth1a (ZFIN:ZDB-GENE-040623-1)
GO-CAM causal activity model. Organism: Danio rerio.

Annotated activities:
- pth1a has hormone activity [direct assay: PMID 14684608]
- pth1a acts causally upstream of or within calcium ion homeostasis [mutant phenotype: PMID 24169558]
- pth1a acts causally upstream of or within epidermal cell differentiation [mutant phenotype: PMID 25872007]
Other statements:
- pth1a (located in extracellular region) [sequence similarity: PMID 14684608]